# BREAKFIELD_PREDICTED_ATH-MIR169L

Organism: Arabidopsis thaliana
Source: PlantGSEA

Predicted targets of ath-miR169l according to Breakfield et al., Genome Research 2011.

Genes (12):
- AT3G19540 (glutamyl-tRNA (Gln) amidotransferase subunit A (DUF620))
- MIR169c (ncRNA)
- NF-YA10 (nuclear factor Y, subunit A10)
- AT2G17930 (Phosphatidylinositol 3- and 4-kinase family protein with FAT domain-containing protein)
- AT5G42120 (Concanavalin A-like lectin protein kinase family protein)
- NF-YA5 (nuclear factor Y, subunit A5)
- NF-YA1 (nuclear factor Y, subunit A1)
- MIR169b (ncRNA)
- NF-YA2 (nuclear factor Y, subunit A2)
- NF-YA8 (nuclear factor Y, subunit A8)
- NF-YA3 (nuclear factor Y, subunit A3)
- NF-YA9 (nuclear factor Y, subunit A9)

Collection: other
